Reaction: Methostenol = 4alpha-methylcholest-8-en-3beta-ol
Mass and charge balanced.

The same reaction in each source database:
- KEGG: 4alpha-Methylcholesta-8-en-3beta-ol <=> Methostenol
- ModelSEED: 4alpha-Methylcholesta-8-en-3beta-ol = Methostenol

Names: 4alpha-methylcholesta-8-en-3beta-ol delta7-delta8-isomerase; 4alpha-Methylcholesta-8-en-3beta-ol delta7-delta8-isomerase; R04671; cholestenol Delta-isomerase
EC numbers: 5.3.3.5 (cholestenol Delta-isomerase)
Source identifiers: KEGG R04671, ModelSEED rxn03192
MetaNetX MNXR109036
